Pathway figure: Interaction network analysis of unfolded protein response (UPR)-regulated secondary TFs
Paper: Expanding the landscape of the unfolded protein response: The roles of secondary transcription factors in development and disease. Miguel Angel Jiménez-Beltrán, et al. Cell Stress Chaperones. 2026 Feb;31(1). PMC12804389, F6
Possible Homo sapiens genes, matched automatically to the figure's text: ARNT, CEBPG, ZNF217, FOXP2, E2F4, HEY, ATF4, ATF6, NFIA, XBP1, ESRRB

Caption: Interaction network analysis of unfolded protein response (UPR)-regulated secondary TFs. Network topology showing 35 secondary TFs (nodes) and their functional associations (160 edges) derived from STRING database analysis (A). Node size represents degree centrality, and node color indicates the primary UPR-TF regulator (ATF4, ATF6, or XBP1s). Community detection analysis using the Louvain algorithm identified four distinct modules (color-coded), revealing cross-talk among secondary TFs regulated by different UPR-TF pathways (B)
